2,3,3',4',5-pentachloro-4-hydroxybiphenyl
Canis lupus familiaris, Comparative Toxicogenomics Database, MeSH C111120

Effects on cell and tissue processes:
- 2,3,3',4',5-pentachloro-4-hydroxybiphenyl results in decreased ATP hydrolysis activity, in Brain (PMID 31195005)
- 2,3,3',4',5-pentachloro-4-hydroxybiphenyl results in decreased cytochrome-c oxidase activity, in Brain (PMID 31195005)
- 2,3,3',4',5-pentachloro-4-hydroxybiphenyl results in decreased mitochondrial respiratory chain complex III, in Brain (PMID 31195005)
